L-serine biosynthesis in Polaromonas sp. (strain JS666 / ATCC BAA-500)

Class: Amino-acid biosynthesis

Sub-pathway: L-serine from 3-phospho-D-glycerate
Step 2 of 3: Phosphoserine aminotransferase, gene serC (Bpro_1793), UniProt Q12CL3, EC 2.6.1.52
  O-phospho-L-serine + 2-oxoglutarate = 3-phosphooxypyruvate + L-glutamate [RHEA:14329]
  4-(phosphooxy)-L-threonine + 2-oxoglutarate = (R)-3-hydroxy-2-oxo-4-phosphooxybutanoate + L-glutamate [RHEA:16573]
  Cofactors: pyridoxal 5'-phosphate
  Location: Cytoplasm
  Function: Catalyzes the reversible conversion of 3-phosphohydroxypyruvate to phosphoserine and of 3-hydroxy-2-oxo-4-phosphonooxybutanoate to phosphohydroxythreonine.
  Evidence for the pathway: by sequence model
Step 3 of 3: Phosphoserine phosphatase, gene serB (Bpro_2720), UniProt Q12A06, EC 3.1.3.3
  O-phospho-L-serine + H2O = L-serine + phosphate [RHEA:21208] PMID:25848029
  O-phospho-D-serine + H2O = D-serine + phosphate [RHEA:24873] PMID:25848029
  Cofactors: Mg(2+)
  Evidence for the pathway: curator inference
